Drug: Cocarboxylase (JAN/INN)
KEGG drug D01225
Also called: Thiamine pyrophosphate; Coenzymate (TN)

Properties
  Formula: C12H19N4O7P2S. Cl
  Exact mass: 460.0138
  Mol weight: 460.77

Efficacy
  Supplement (vitamin B1)

Classification
  Anatomical Therapeutic Chemical (ATC) classification > A ALIMENTARY TRACT AND METABOLISM > A11 VITAMINS > A11D VITAMIN B1, PLAIN AND IN COMBINATION WITH VITAMIN B6 AND B12 > A11DA Vitamin B1, plain > A11DA01 Thiamine (vit B1)

Comment
  Vitamin B1 active form
  See Vitamin B1
  ATC code: A11DA01
  Chemical structure group: DG02934

Cross-references
  CAS: 154-87-0
  PubChem: 7848288
  ChEBI: 18290
  LigandBox: D01225
  J-GLOBAL: J237.475G
